A glycan

## Properties
* Mass: 2534.3
* Composition: (Gal)5 (GlcNAc)6 (Man)3

The glycan described above: (Gal)5 (GlcNAc)6 (Man)3
KEGG glycan G03831

## Cross-references
* CCSD
* GlyTouCan: G80952QT
* JCGGDB: JCGG-STR010493
